Pathway figure: miRNAs are a novel component of the starvation response
Paper: miRNAs mediate SnRK1-dependent energy signaling in Arabidopsis. Ana Confraria, et al. Front Plant Sci. 2013;4:197. PMC3687772, F6

Caption: miRNAs are a novel component of the starvation response. Stress-derived energy deficiency activates the SnRK1 protein kinase which leads to a major transcriptional reprogramming partly via transcription factors and partly via miRNAs. SnRK1 activity may impact miRNA function at several levels, including regulation of MIR promoter activity. Components of the miRNA pathway may also influence the SnRK1 transcriptome e.g., through changes in transcript stability. miRNAs contribute to SnRK1 signaling mainly through repression of gene expression, targeting TCPs and Hsp70-15, and possibly impacting major cellular processes like translation.
